MNXR99374: Beta oxidation of med/long chain fatty acid

Reaction: octanoyl-CoA + FAD + CoA + NAD(+) + H2O = NADH + acetyl-CoA + FADH2 + C6:0 fatty acyl-coa
Not balanced or not checked.

The same reaction in each source database:
- BiGG FAOXC8060m (Beta oxidation of med/long chain fatty acid): Acetyl-CoA + Flavin adenine dinucleotide reduced + H+ + Nicotinamide adenine dinucleotide - reduced + C6:0 fatty acyl-coa = Coenzyme A + Flavin adenine dinucleotide oxidized + H2O H2O + Nicotinamide adenine dinucleotide + Octanoyl-CoA (n-C8:0CoA)
